MNXR206962: reaction in the MetaNetX namespace

Reaction: tetradecadienoyl carnitine (MNXM1560766) [side 1] = tetradecadienoyl carnitine (MNXM1560766) [side 2]
Mass and charge balanced. Transport between compartments.
Compounds:
- tetradecadienoyl carnitine (MNXM1560766; vmhM:tetdec2crn), C21H37NO4, charge 0, SMILES CCCCCCCCC=CC=CCC(=O)OC(CC(=O)[O-])C[N+](C)(C)C

The same reaction in each source database:
- VMH TETDEC2CRNe: tetradecadienoyl carnitine [cytosol] => tetradecadienoyl carnitine [extracellular]
- VMH TETDEC2CRntr: tetradecadienoyl carnitine [extracellular] => tetradecadienoyl carnitine [cytosol]
